Biotinyl-5'-AMP
KEGG compound C05921

Properties
  Formula: C20H28N7O9PS
  Exact mass: 573.1407
  Mol weight: 573.52

Reactions
  ATP + Biotin <=> Diphosphate + Biotinyl-5'-AMP (R01074, EC 6.2.1.11, 6.3.4.10)
  Biotinyl-5'-AMP + CoA <=> AMP + Biotinyl-CoA (R03762, EC 6.2.1.11)
  Biotinyl-5'-AMP + Apo-[carboxylase] <=> AMP + Holo-[carboxylase] (R05145, EC 6.3.4.10, 6.3.4.11)

Pathways
  Biotin metabolism (map00780)
  Metabolic pathways (map01100)

Cross-references
  PubChem: 8209
  ChEBI: 3110
  PDB-CCD: BT5[PDBj]
  J-GLOBAL: J734.022B
